Pathway: L-methionine biosynthesis via de novo pathway
Organism: Natronomonas pharaonis (strain ATCC 35678 / DSM 2160 / CIP 103997 / JCM 8858 / NBRC 14720 / NCIMB 2260 / Gabara) (Halobacterium pharaonis)

Class: Amino-acid biosynthesis

Sub-pathway: O-acetyl-L-homoserine from L-homoserine
Step 1 of 1: Homoserine O-acetyltransferase, gene metXA (NP_0282A), UniProt Q3IUE8, EC 2.3.1.31
  L-homoserine + acetyl-CoA = O-acetyl-L-homoserine + CoA [RHEA:13701] PMID:28581482
  Location: Cytoplasm
  Function: Transfers an acetyl group from acetyl-CoA to L-homoserine, forming acetyl-L-homoserine.
  Evidence for the pathway: by sequence model
